# probable permease of ABC transporter (PA2295)

Organism: Pseudomonas aeruginosa PAO1
Location: Cytoplasmic Membrane
General function: transport